MetR regulon
Azotobacter vinelandii AvOP, RegPrecise 3

Biological process: Methionine biosynthesis
Effector: Homocysteine
Regulator family: LysR
Regulator locus tag: Avin_13970
Regulog: MetR - Pseudomonadaceae
Regulator type: Transcription factor
Regulation mode: repressor (activator)
Size: 2 genes in 2 operons
Method: comparative genomics reconstruction; positions are relative to the first gene's start codon

Regulated operons:
Operon metE
  Site: TCTGAGTTTGTCTCATG at -66 (score 4.9)
  metE (Avin_13980): 5-methyltetrahydropteroyltriglutamate--homocysteine methyltransferase (EC 2.1.1.14)
Operon metR
  Site: CATGAGACAAACTCAGA at -58 (score 4.9)
  metR (Avin_13970): Homocysteine-responsive transcriptional regulator of methionine metabolism, LysR family
